Organism: Homo sapiens
Source: DisGeNet, disease

Members (2):
- HSD17B4, PIPOX

Category: Peroxisomal Dysfunction, Single